phycobiliprotein beta-cysteine-155 phycobilin lyase
Rhea reaction RHEA:45512

Enzyme classification: EC 4.4.1.30, phycobiliprotein beta-cysteine-155 phycobilin lyase
Equation: phycocyanobilin-L-cysteinyl(155)-[C-phycocyanin beta-subunit] = apo-L-cysteinyl(155)-[C-phycocyanin beta-subunit] + (2R,3E)-phycocyanobilin
Left side:
- phycocyanobilin-L-cysteinyl(155)-[C-phycocyanin beta-subunit]: GENERIC:11247; reactive part S-3-[(2R)-phycocyanobilin]-L-cysteine residue (CHEBI:85280, position 155)
Right side:
- apo-L-cysteinyl(155)-[C-phycocyanin beta-subunit]: GENERIC:11245; reactive part L-cysteine residue (CHEBI:29950, position 155)
- (2R,3E)-phycocyanobilin [(3E)-phycocyanobilin(2−)]: CHEBI:85275; formula C33H36N4O6, charge -2; SMILES C/C=C1C(=C/C2=N/C(=C\c3[nH]c(/C=C4\NC(=O)C(CC)=C4C)c(C)c3CCC(=O)[O-])C(CCC(=O)[O-])=C2C)/NC(=O)[C@@H]/1C
Reaction SMILES (left to right): *N[C@@H](CS[C@@H](C)[C@@]1([H])/C(=C/C2=N/C(=C\C3=C(CCC(=O)[O-])C(C)=C(/C=C4\NC(=O)C(CC)=C4C)N3)C(CCC(=O)[O-])=C2C)NC(=O)[C@@H]1C)C(*)=O>>*N[C@@H](CS)C(*)=O.C/C=C1C(=C/C2=N/C(=C\C3=C(CCC(=O)[O-])C(C)=C(/C=C4\NC(=O)C(CC)=C4C)N3)C(CCC(=O)[O-])=C2C)/NC(=O)[C@@H]/1C
Status: approved, chemically balanced.
Cross-references: MetaCyc RXN-15992
Comment: The position Cys155 refers to the Anabaena sp. protein. In other organisms the number can vary slightly.

Enzymes curated in Swiss-Prot (3 proteins, 3 organisms):
- Nostoc sp. (strain PCC 7120 / SAG 25.82 / UTEX 2576): cpcT1, Phycocyanobilin lyase CpcT1 (Q8YLF9; physiological direction right-to-left; experimental; PMID:17895251, PMID:25074932)
- Picosynechococcus sp. (strain ATCC 27264 / PCC 7002 / PR-6) (Agmenellum quadruplicatum): cpcT, Phycocyanobilin lyase CpcT (B1XI94; physiological direction right-to-left; experimental; PMID:16644722)
- Synechocystis sp. (strain ATCC 27184 / PCC 6803 / Kazusa): cpcT, Phycocyanobilin lyase CpcT (P74371; physiological direction right-to-left; curator inference; PMID:18485196)

Literature: PMID:25074932, PMID:17895251, PMID:24768724
